glycerol-3-phosphate shuttle (MetaCyc pathway; reactions matched in BKMS-react)

- alcohol dehydrogenase (EC 1.1.1.1) [Homo sapiens ADH1A, ADH1B, ADH1C, ADH6, ADH7, ADH5; Mus musculus Adh1, Adh7, Adh5; Saccharomyces cerevisiae S288C ADH1, ADH2, ADH3, ADH4, ADH5, SFA1; Escherichia coli K-12 yiaY, adhE, adhP, eutG, frmA; Arabidopsis thaliana ADH1, At1g22430, At1g22440, At1g32780, At1g64710, At4g22110, At5g24760, At5g42250, ADH2]; sn-glycerol-1-phosphate dehydrogenase (EC 1.1.1.261) [Bacillus subtilis subsp. subtilis str. 168 egsA]; glycerol-3-phosphate dehydrogenase (NAD+) (EC 1.1.1.8) [Homo sapiens GPD1L, GPD1; Mus musculus Gpd1l, Gpd1; Saccharomyces cerevisiae S288C GPD1, GPD2; Arabidopsis thaliana DHAPRD, GLY1, At3g07690, GPDHC1]; glycerol-3-phosphate dehydrogenase [NAD(P)+] (EC 1.1.1.94) [Escherichia coli K-12 gpsA; Bacillus subtilis subsp. subtilis str. 168 gpsA]; glycerol-3-phosphate dehydrogenase (EC 1.1.5.3) [Homo sapiens GPD2; Mus musculus Gpd2; Saccharomyces cerevisiae S288C GUT2; Escherichia coli K-12 glpA, glpB, glpD; Arabidopsis thaliana SDP6; Bacillus subtilis subsp. subtilis str. 168 glpD]: sn-glycerol 1-phosphate + NAD+ = glycerone phosphate + NADH + H+
   note: NADP+ (ec 1.1.1.94, see R00844); see R05680 (NADPH); natural substrates
   ids: KEGG R00842,R05679; MetaCyc 1.1.1.261-RXN_WOP,1.1.1.8-RXN,GLYC3PDEHYDROGBIOSYN-RXN_WOP; SABIO-RK 1183,5275; BRENDA BR22612_WOP,BR29339,BS373321
- glycerol-3-phosphate dehydrogenase (EC 1.1.5.3) [Homo sapiens GPD2; Mus musculus Gpd2; Saccharomyces cerevisiae S288C GUT2; Escherichia coli K-12 glpA, glpB, glpD; Arabidopsis thaliana SDP6; Bacillus subtilis subsp. subtilis str. 168 glpD]: electron-transfer quinone + sn-glycerol 3-phosphate = electron-transfer quinol + glycerone phosphate
   note: natural substrates
   ids: MetaCyc RXN-15745
Gene names in square brackets are Swiss-Prot proteins with that EC number.